Organism: Homo sapiens

Subunits
Coronin-2A (CORO2A, UniProt Q92828)
G protein pathway suppressor 2 (GPS2, UniProt Q13227). Suppresses G-protein- and mitogen-activated protein kinase-mediated signal transduction.
Histone deacetylase 3 (HDAC3, UniProt O15379), EC 3.5.1.98. Responsible for the deacetylation of lysine residues on the N-terminal part of the core histones (H2A, H2B, H3 and H4). Histone deacetylation gives a tag for epigenetic repression and plays an important role in transcriptional regulation, cell cycle progression and developmental events. Histone deacetylases act via the formation of large multiprotein complexes. Probably participates in the regulation of transcription through its binding to the zinc-finger transcription factor YY1; increases YY1 repression activity. Required to repress transcription of the POU1F1 transcription factor
Lysine-specific demethylase 4A (KDM4A, UniProt O75164), EC 1.14.11.-. Histone demethylase that specifically demethylates 'Lys-9' and 'Lys-36' residues of histone H3, thereby playing a central role in histone code. Does not demethylate histone H3 'Lys-4', H3 'Lys-27' nor H4 'Lys-20'. Demethylates trimethylated H3 'Lys-9' and H3 'Lys-36' residue, while it has no activity on mono- and dimethylated residues. Demethylation of Lys residue generates formaldehyde and succinate. Participates in transcriptional repression of ASCL2 and E2F-responsive promoters via the recruitment of histone deacetylases and NCOR1, respectively.
Kinesin-like protein KIF11 (KIF11, UniProt P52732). Motor protein required for establishing a bipolar spindle. Blocking of KIF11 prevents centrosome migration and arrest cells in mitosis with monoastral microtubule arrays.
Nuclear receptor corepressor 1 (NCOR1, UniProt O75376). Mediates transcriptional repression by certain nuclear receptors. Part of a complex which promotes histone deacetylation and the formation of repressive chromatin structures which may impede the access of basal transcription factors. Participates in the transcriptional repressor activity produced by BCL6.
F-box-like/WD repeat-containing protein TBL1X (TBL1X, UniProt O60907). F-box-like protein involved in the recruitment of the ubiquitin/19S proteasome complex to nuclear receptor-regulated transcription units. Plays an essential role in transcription activation mediated by nuclear receptors. Probably acts as integral component of corepressor complexes that mediates the recruitment of the 19S proteasome complex, leading to the subsequent proteasomal degradation of transcription repressor complexes, thereby allowing cofactor exchange.
F-box-like/WD repeat-containing protein TBL1XR1 (TBL1XR1, UniProt Q9BZK7). F-box-like protein involved in the recruitment of the ubiquitin/19S proteasome complex to nuclear receptor-regulated transcription units. Plays an essential role in transcription activation mediated by nuclear receptors. Probably acts as integral component of the N-Cor corepressor complex that mediates the recruitment of the 19S proteasome complex, leading to the subsequent proteasomal degradation of N-Cor complex, thereby allowing cofactor exchange, and transcription activation.
E3 ubiquitin-protein ligase TRIM33 (TRIM33, UniProt Q9UPN9), EC 6.3.2.-. Acts as an E3 ubiquitin-protein ligase. Promotes SMAD4 ubiquitination, nuclear exclusion and degradation via the ubiquitin proteasome pathway. According to PubMed:16751102, does not promote a decrease in the level of endogenous SMAD4. May act as a transcriptional repressor. Inhibits the transcriptional response to TGF-beta/BMP signaling cascade. Plays a role in the control of cell proliferation. Its association with SMAD2 and SMAD3 stimulates erythroid differentiation of hematopoietic stem/progenitor. Monoubiquitinates SMAD4 and acts as an inhibitor of SMAD4-dependent TGF-beta/BMP signaling cascade (Monoubiquitination of SMAD4 hampers its ability to form a stable complex with activated SMAD2/3 resulting in inhibition of TGF- beta/BMP signaling cascade)
Transcriptional regulator Kaiso (ZBTB33, UniProt Q86T24). Transcriptional regulator with bimodal DNA-binding specificity. Binds to methylated CpG dinucleotides in the consensus sequence 5'-CGCG-3' and also binds to the non-methylated consensus sequence 5'-CTGCNA-3'. Recruits the N-CoR repressor complex to promote histone deacetylation and the formation of repressive chromatin structures in target gene promoters. May contribute to the repression of target genes of the Wnt signaling pathway. May also activate transcription of a subset of target genes by the recruitment of CTNND2.

Enzyme or complex: Kaiso-NCOR complex